Reaction: 2,3-bis-O-sesterterpanyl-sn-glycero-1-phospho-1'-myo-inositol 3-phosphate + H2O = 2,3-bis-O-sesterterpanyl-sn-glycero-1-phospho-1'-myo-inositol + phosphate
Mass and charge balanced.

The same reaction in each source database:
- MetaCyc: 2,3-bis-O-sesterterpanyl-sn-glycero-1-phospho-1'-myo-inositol 3-phosphate + H2O => 2,3-bis-O-sesterterpanyl-sn-glycero-1-phospho-1'-myo-inositol + phosphate

Names: phosphatidylinositol-3-phosphatase
EC numbers: 3.1.3.64 (phosphatidylinositol-3-phosphatase)
Source identifiers: MetaCyc RXN-23127
MetaNetX MNXR199815
